PckR regulon
Rhizobium sp. NGR234, RegPrecise 3

Biological process: Central carbohydrate metabolism
Regulator family: LacI
Regulator locus tag: NGR_c29180
Regulog: PckR - Rhizobiales
Regulator type: Transcription factor
Regulation mode: repressor
Size: 23 genes in 10 operons
Method: comparative genomics reconstruction; positions are relative to the first gene's start codon

Regulated operons:
Operon zwf-pgl-edd
  Site: CTTTTAAATCGATTAGATTA at -56 (score 5.4)
  zwf (NGR_c03190): Glucose-6-phosphate 1-dehydrogenase (EC 1.1.1.49)
  pgl (NGR_c03180): 6-phosphogluconolactonase (EC 3.1.1.31), eukaryotic type
  edd (NGR_c03170): Phosphogluconate dehydratase (EC 4.2.1.12)
Operon COG5480-pykA
  Site: AAATATAATCGATTAGAGTT at -92 (score 4.7)
  COG5480 (NGR_c28360): Predicted integral membrane protein
  pykA (NGR_c28350): Pyruvate kinase (EC 2.7.1.40)
Operon COG3931-COG3492
  Site: AACTCTAATCGATTATATTT at -222 (score 4.7)
  COG3931 (NGR_c28370): Predicted N-formylglutamate amidohydrolase
  COG3492 (NGR_c28380): hypothetical protein
Operon eda
  Site: AGATTCAATCGTTTTAAAAG at -30 (score 5.4)
  eda (NGR_c29340): 2-dehydro-3-deoxyphosphogluconate aldolase (EC 4.1.2.14) / 4-Hydroxy-2-oxoglutarate aldolase (EC 4.1.3.16)
Operon pckR-hpr
  Site: TGATTTAAACAGTTTAAAGA at -65 (score 4.1)
  pckR (NGR_c29180): Transcriptional regulator of phosphoenolpyruvate carboxykinase, LacI family
  hpr (NGR_c29170): Glyoxylate reductase (EC 1.1.1.79) / Hydroxypyruvate reductase (EC 1.1.1.81)
Operon sdhC-sdhD-sdhA-sdhB
  Site: TCGTCTAATCGATTTTATTT at -162 (score 4.6)
  sdhC (NGR_c31370): Succinate dehydrogenase cytochrome b-556 subunit
  sdhD (NGR_c31360): Succinate dehydrogenase hydrophobic membrane anchor protein
  sdhA (NGR_c31350): Succinate dehydrogenase flavoprotein subunit (EC 1.3.99.1)
  sdhB (NGR_c31340): Succinate dehydrogenase iron-sulfur protein (EC 1.3.99.1)
Operon mgsA-glk
  Site: CACTCAAATCGATTTAAATG at -73 (score 5.3)
  mgsA (NGR_c34840): Methylglyoxal synthase (EC 4.2.3.3)
  glk (NGR_c34850): Glucokinase (EC 2.7.1.2)
Operon mdh-sucC-sucD-sucA-sucB
  Site: TGATCTAACCGATTGAATTT at -138 (score 4.9)
  mdh (NGR_c31300): Malate dehydrogenase (EC 1.1.1.37)
  sucC (NGR_c31290): Succinyl-CoA ligase [ADP-forming] beta chain (EC 6.2.1.5)
  sucD (NGR_c31280): Succinyl-CoA ligase [ADP-forming] alpha chain (EC 6.2.1.5)
  sucA (NGR_c31270): 2-oxoglutarate dehydrogenase E1 component (EC 1.2.4.2)
  sucB (NGR_c31260): Dihydrolipoamide succinyltransferase component (E2) of 2-oxoglutarate dehydrogenase complex (EC 2.3.1.61)
Operon pckA
  Sites: CGATTCAACCGATTAAAAAA at -157 (score 5.1); TCTTTAAATCGATTAATATA at -127 (score 5.3)
  pckA (NGR_c33940): Phosphoenolpyruvate carboxykinase (EC 4.1.1.49)
Operon fba
  Sites: TATTTCAAACGATTAAATTT at -183 (score 5.5); TTTTTAAATCGTTTTAGTCG at -164 (score 5.1)
  fba (NGR_c28100): Fructose-bisphosphate aldolase class I (EC 4.1.2.13)
